Organism: Homo sapiens

Receptors in cell-cell communication lists:
- PRNP (Alternative prion protein): listed by Cellinker (via LIANA)

Ligand: FZD7
Protein name: Frizzled-7